Enzyme: Transferred to 3.4.11.2
EC 3.4.13.6
Class: Hydrolases > Acting on peptide bonds (peptidases) > Dipeptidases

Comment
* Transferred entry: Cys-Gly dipeptidase. Now EC 3.4.11.2, membrane alanyl aminopeptidase

History
* EC 3.4.13.6 created 1961 as EC 3.4.3.5, transferred 1972 to EC 3.4.13.6
